Cytoskeleton Proteins
KEGG BRITE hierarchy ko04812

Eukaryotic cytoskeleton proteins
Actin filaments / Microfilaments
  Actins
    Actins
      K10354 ACTA1; actin, alpha skeletal muscle
      K12313 ACTA2; actin, aortic smooth muscle
      K12314 ACTC1; actin, alpha cardiac muscle
      K12315 ACTG2; actin, gamma-enteric smooth muscle
      K05692 ACTB_G1; actin beta/gamma 1
      K10355 ACTF; actin, other eukaryote
    Actin-related proteins
      K16575 ACTR1, ARP1; centractin
      K11662 ACTR6, ARP6; actin-related protein 6
      K16576 ACTR10, ARP11; actin-related protein 10
      K16615 PARP7; actin-related protein 7, plant
      K16616 PARP8; actin-related protein 8, plant
  Actin-binding proteins
    Myosins
      K10356 MYO1; myosin I
      K08834 MYO3, DFNB30; myosin III [EC:2.7.11.1]
      K10357 MYO5; myosin V
      K10358 MYO6; myosin VI
      K10359 MYO7A, USH1B; myosin VIIa
      K21868 MYO7B; myosin VIIb
      K10360 MYO9; myosin IX
      K12559 MYO10; myosin X
      K10361 MYO15; myosin XV
      K17481 MYO16; myosin XVI
      K10362 MYO18; myosin XVIII
      K25838 MYO19; myosin XIX
      K24220 MYH1s; myosin heavy chain 1/2/3/4/8/13/7B/15
      K17751 MYH6_7; myosin heavy chain 6/7
      K10352 MYH9s; myosin heavy chain 9/10/11/14
      K05738 MYL1; myosin light chain 1
      K12749 MYL3; myosin light chain 3
      K12750 MYL4; myosin light chain 4
      K12751 MYL6; myosin light chain 6
      K10351 MYL2; myosin regulatory light chain 2
      K12753 MYL5; myosin regulatory light chain 5
      K12754 MYL7; myosin regulatory light chain 7
      K12755 MYL9; myosin regulatory light chain 9
      K12756 MYL10; myosin regulatory light chain 10
      K12757 MYL12; myosin regulatory light chain 12
      K12758 MYLPF; fast skeletal myosin light chain 2
      K28914 K28914; plant myosin class XI
      K28915 K28915; plant myosin class VIII
    Arp2/3 complex
      K05757 ARPC1A_B; actin related protein 2/3 complex, subunit 1A/1B
      K05758 ARPC2; actin related protein 2/3 complex, subunit 2
      K05756 ARPC3; actin related protein 2/3 complex, subunit 3
      K05755 ARPC4; actin related protein 2/3 complex, subunit 4
      K05754 ARPC5; actin related protein 2/3 complex, subunit 5
      K17260 ACTR2, ARP2; actin-related protein 2
      K18584 ACTR3, ARP3; actin-related protein 3
    WASP / WAVE
      K05747 WAS; Wiskott-Aldrich syndrome protein
      K23612 WASL; neural Wiskott-Aldrich syndrome protein
      K05753 WASF1; WAS protein family, member 1
      K05748 WASF2; WAS protein family, member 2
      K06083 WASF3; WAS protein family, member 3
    Formins
      K10367 FMN1; formin 1
      K02184 FMN2; formin 2
      K05740 DIAPH1; diaphanous 1
      K05741 DIAPH2; diaphanous 2
      K05745 DIAPH3, DRF3; diaphanous 3
      K04512 DAAM; dishevelled associated activator of morphogenesis
      K23957 FMNL; formic-like protein
      K26412 FHDC1, INF1; FH2 domain-containing protein 1
      K23938 FHOD1; FH1/FH2 domain-containing protein 1
      K23939 FHOD3, FHOS2; FH1/FH2 domain-containing protein 3
      K23958 INF2; inverted formin-2
      K26413 GRID2IP; delphilin
      K28090 FH; formin
    Profilin
      K05759 PFN; profilin
    Thymosin
      K05764 TMSB4; thymosin, beta 4
      K13785 TMSB10; thymosin beta 10
      K24043 TMSB15; thymosin beta 15
    ADF / Cofilin
      K05765 CFL; cofilin
      K10363 DSTN; destrin
      SCMC complex
        K22626 NLRP5; NACHT, LRR and PYD domains-containing protein 5
        K04497 GRO, TLE; groucho
        K25076 KHDC3; KH domain-containing protein 3
        K25077 OOEP; oocyte-expressed protein
    Gelsolin / villin
      K05768 GSN; gelsolin
      K05761 VIL; villin
      K08017 AVIL; advillin
      K10369 SVIL; supervillin
      K27496 FLII; flightless I actin remodeling protein
      K27697 DMTN; dematin
    Ezrin/Radixin/Moesin
      K08007 EZR, VIL2; ezrin
      K05762 RDX; radixin
      K05763 MSN; moesin
      K16684 NF2; merlin
      K06107 EPB41; erythrocyte membrane protein band 4.1
      K23971 FRMD7; FERM domain-containing protein 7
      K26219 MOE; ezrin-moesin-radixin 1
    Capping proteins
      K10368 CAPG; macrophage-capping protein
      K10364 CAPZA; F-actin-capping protein subunit alpha
      K10365 CAPZB; F-actin-capping protein subunit beta
      K18615 RCSD1, CAPZIP; CapZ-interacting protein
      K10370 TMOD; tropomodulin
    Tropomyosins
      K10373 TPM1; tropomyosin 1
      K10374 TPM2; tropomyosin 2
      K09290 TPM3; tropomyosin 3
      K10375 TPM4; tropomyosin 4
      K17945 TPM1_2; tropomyosin, fungi type
    Troponins
      K05865 TNNC1; troponin C, slow skeletal and cardiac muscles
      K12042 TNNC2; troponin C, skeletal muscle
      K10371 TNNI1; troponin I, slow skeletal muscle
      K12043 TNNI2; troponin I, fast skeletal muscle
      K12044 TNNI3; troponin I, cardiac muscle
      K10372 TNNT1; troponin T, slow skeletal muscle
      K12045 TNNT2; troponin T, cardiac muscle
      K12046 TNNT3; troponin T, fast skeletal muscle
    Cross-linking proteins
      K05699 ACTN1_4; actinin alpha 1/4
      K21073 ACTN2_3; actinin alpha 2/3
      K05691 CTNNA; catenin alpha
      K10366 DMD; dystrophin
      K27060 UTRN; utrophin
      K04437 FLNA; filamin-A
      K27392 FLNB; filamin-B
      K27393 FLNC; filamin-C
      K27408 SPTA; spectrin alpha, erythrocytic
      K06114 SPTAN; spectrin alpha, non-erythrocytic (fodrin)
      K27409 SPTB; spectrin beta, erythrocytic
      K06115 SPTBN1_4_5; spectrin beta, non-erythrocytic 1/4/5
      K23932 SPTBN2; spectrin beta, non-erythrocytic 2
      K17493 CAMSAP; calmodulin-regulated spectrin-associated protein
      K05700 VCL; vinculin
      K18616 AFAP1; actin filament associated protein 1
      K18617 AIF1; allograft inflammatory factor 1
      K23551 FSCN1; fascin 1
      K17455 FSCN2; fascin2
      K17456 FSCN3; fascin 3
      K18618 GAS7; growth arrest-specific protein 7
      K17551 PPP1R9; neurabin
      K13882 CORO1A; coronin-1A
      K13886 CORO1B_1C_6; coronin-1B/1C/6
      K13887 CORO2; coronin-2
      K18619 CORO7; coronin-7
      K18620 CTXA_B; cortexillin 1/2
      K19875 MYOT; myotilin
      K22028 MYPN; myopalladin
      K22029 PALLD; palladin
      K12557 MYBPC1; myosin-binding protein C, slow-type
      K12558 MYBPC2; myosin-binding protein C, fast-type
      K24627 GAS2, GAS2L; growth arrest-specific protein 2
    Others
      K18621 ANLN; actin-binding protein anillin
      K18622 ADD; adducin
      K12327 CALD1; caldesmon
      K28562 CNN; calponin
      K20526 TAGLN; transgelin
      K18623 COBL; protein cordon-bleu
      K06106 CTTN, EMS1; cortactin
      K16680 ED; echinoid
      K25094 EPB42; erythrocyte membrane protein band 4.2
      K16848 IQGAP1; Ras GTPase-activating-like protein IQGAP1
      K05767 IQGAP2_3; Ras GTPase-activating-like protein IQGAP2/3
      K18624 MAEA, EMP; macrophage erythroblast attacher
      K06275 PARV; parvin
      K17275 PLS1; plastin-1
      K17276 LCP1, PLS2; plastin-2
      K17336 PLS3; plastin-3
      K17579 PPP1R42, LRRC67; protein phosphatase 1 regulatory subunit 42
      K18625 SHROOM; protein Shroom
      K05701 TJP1, ZO1; tight junction protein 1
      K12567 TTN; titin [EC:2.7.11.1]
      K19879 TCAP; telethonin
      K17478 FKBP15, WAFL; FK506-binding protein 15
      K06274 VASP; vasodilator-stimulated phosphoprotein
      K22030 LMOD; leiomodin
      K22031 MYZAP; myocardial zonula adherens protein
      K23026 LIMA1, EPLIN; LIM domain and actin-binding protein 1
      K23027 MYOC; myocilin
      K23028 SPECC1; cytospin
      K19199 SETD3; protein-histidine N-methyltransferase [EC:2.1.1.85]
      K23751 TRIOBP; TRIO and F-actin-binding protein
      K23917 POF1B; protein POF1B
      K23918 NEXN; nexilin
      K24144 NHS; Nance-Horan syndrome protein and NHS-like proteins
      K24165 PCARE; photoreceptor cilium actin regulator
      K24776 RUFY3; RUN and FYVE domain-containing protein 3
      K25865 NEBL; nebulette
      K26050 MYOZ; myozenin
      K26539 ACTMAP; actin maturation protease [EC:3.4.11.-]
      K25509 CRYBG; beta/gamma crystallin domain-containing protein
      K27698 FILIP1; filamin-A-interacting protein 1
      K27921 NAA80; N-alpha-acetyltransferase 80 [EC:2.3.1.-]
      K27922 ARPIN; arpin
      K28086 CRMP1, DPYSL1; dihydropyrimidinase-related protein 1
      K07528 DPYSL2, CRMP2; dihydropyrimidinase-related protein 2
      K28087 DPYSL3, CRMP4; dihydropyrimidinase-related protein 3
      K28088 DPYSL4, CRMP3; dihydropyrimidinase-related protein 4
      K07529 DPYSL5, CRAM; dihydropyrimidinase-related protein 5
      K28102 COTL1, COAA; coactosin
      K28168 FAM107A; actin-associated protein FAM107A
      K28488 DGCR6, GDL; protein DGCR6
      K28539 ECSCR; endothelial cell-specific chemotaxis regulator
      K28828 NCKIPSD, SPIN90; NCK-interacting protein with SH3 domain
      K28934 LURAP1; leucine rich adaptor protein 1
      K16307 CDC42BP; serine/threonine-protein kinase MRCK [EC:2.7.11.1]
      K26540 SCAB; stomatal closure-related actin-binding protein
      K28540 PLIM2; LIM domain-containing protein PLIM2
      K28541 WLIM; LIM domain-containing protein WLIM
Intermediate filaments
  Intermediate filaments
    Types I and II: Acidic and basic keratins
      K07604 KRT1; type I keratin, acidic
      K07605 KRT2; type II keratin, basic
    Type III
      K07610 DES; desmin
      K05640 GFAP; glial fibrillary acidic protein
      K07607 PRPH; peripherin
      K07606 VIM; vimentin
    Type IV
      K07608 NF66, INA; internexin neuronal intermediate filament protein, alpha
      K04572 NEFL, NF-L; neurofilament light polypeptide
      K04573 NEF3, NF-M; neurofilament medium polypeptide (neurofilament 3)
      K04574 NEFH, NF-H; neurofilament heavy polypeptide
      K10377 SYNC1; syncoilin 1
    Type V: Nuclear lamins
      K12641 LMNA; lamin A/C
      K07611 LMNB; lamin B
      K18585 IF; intermediate filament protein if
    Type VI
      K07609 NES; nestin
      K10376 DMN; desmuslin
    Others
      K10378 BFSP1; filensin
      K10379 BFSP2; phakinin
  Intermediate filament-binding proteins
    K10380 ANK1; ankyrin-1
    K09255 ANK2, ANKB; ankyrin-2
    K09259 ANK3, ANKG; ankyrin-3
    K10381 DSP; desmoplakin
    K10382 DST; dystonin
    K10383 EVPL; envoplakin
    K10384 FLG; filaggrin
    K04437 FLNA; filamin-A
    K27392 FLNB; filamin-B
    K27393 FLNC; filamin-C
    K10385 LOR; loricrin
    K10386 PPL; periplakin
    K10387 PKP1; plakophilin 1
    K10388 PLEC; plectin
    K04985 PKD1; polycystin 1
    K27408 SPTA; spectrin alpha, erythrocytic
    K06114 SPTAN; spectrin alpha, non-erythrocytic (fodrin)
    K27409 SPTB; spectrin beta, erythrocytic
    K06115 SPTBN1_4_5; spectrin beta, non-erythrocytic 1/4/5
    K23932 SPTBN2; spectrin beta, non-erythrocytic 2
    K18626 TCHH; trichohyalin
    K17493 CAMSAP; calmodulin-regulated spectrin-associated protein
    K23931 FAM83H; protein FAM83H
    K24031 TMPO; lamina-associated polypeptide 2
    K24080 LEMD2; LEM domain-contaning protein 2
    K19410 LEMD3, MAN1; inner nuclear membrane protein Man1
    K27832 MLIP; muscular LMNA-interacting protein
    K29132 NRM; nurim
Microtubules
  Tubulins
    K07374 TUBA; tubulin alpha
    K07375 TUBB; tubulin beta
    K10389 TUBG; tubulin gamma
    K10390 TUBD; tubulin delta
    K10391 TUBE; tubulin epsilon
  Tubulin-binding proteins
    Kinesins
      K10392 KIF1; kinesin family member 1
      K10393 KIF2_24, MCAK; kinesin family member 2/24
      K10394 KIF3A; kinesin family member 3A
      K20196 KIF3B; kinesin family member 3B
      K20197 KIF3C; kinesin family member 3C
      K10395 KIF4; kinesin family member 4
      K10396 KIF5; kinesin family member 5 (plus-end-directed kinesin ATPase) [EC:5.6.1.3]
      K10397 KIF6_9; kinesin family member 6/9
      K18806 KIF7; kinesin family member 7
      K10398 KIF11, EG5; kinesin family member 11
      K10399 KIF12; kinesin family member 12
      K17914 KIF13; kinesin family member 13
      K17915 KIF14; kinesin family member 14
      K10400 KIF15; kinesin family member 15
      K17916 KIF16B, SNX23; kinesin family member 16B
      K20198 KIF17; kinesin family member 17
      K10401 KIF18A; kinesin family member 18A
      K26156 KIF18B; kinesin family member 18B
      K26157 KIF19; kinesin family member 19
      K10402 KIF20; kinesin family member 20
      K24185 KIF21; kinesin family member 21
      K10403 KIF22; kinesin family member 22
      K17387 KIF23; kinesin family member 23
      K18627 KIF25; kinesin family member 25
      K10404 KIF26; kinesin family member 26
      K24186 KIF27; kinesin family member 27
      K10405 KIFC1, ncd; kinesin family member C1 (minus-end-directed kinesin ATPase) [EC:5.6.1.4]
      K10406 KIFC2_3; kinesin family member C2/C3
      K10407 KLC; kinesin light chain
      K27887 KIN14; kinesin-like protein KIN-14
    Stathmin
      K04381 STMN1; stathmin 1
      K26158 STMN2_3_4; stathmin 2/3/4
    Microtubule severing proteins
      K07767 KATNA1; katanin p60 ATPase-containing subunit A1 [EC:5.6.1.1]
      K18643 KATNB1; katanin p80 WD40 repeat-containing subunit B1
      K13254 SPAST; spastin [EC:5.6.1.1]
      K26673 FIGN; fidgetin
    EMAP
      K18595 EML1_2; echinoderm microtubule-associated protein-like 1/2
      K18596 EML3; echinoderm microtubule-associated protein-like 3
      K15420 EML4; echinoderm microtubule-associated protein-like 4
      K18597 EML5; echinoderm microtubule-associated protein-like 5
    Dyneins
      K10408 DNAH; dynein axonemal heavy chain
      K10409 DNAI1; dynein axonemal intermediate chain 1
      K11143 DNAI2; dynein axonemal intermediate chain 2
      K24722 DNAI3, WDR63; dynein axonemal intermediate chain 3
      K24723 DNAI4, WDR78; dynein axonemal intermediate chain 4
      K10410 DNALI; dynein axonemal light intermediate chain 1
      K10411 DNAL1; dynein axonemal light chain 1
      K10412 DNAL4; dynein axonemal light chain 4
      K10413 DYNC1H; dynein cytoplasmic 1 heavy chain
      K10414 DYNC2H, DNCH2; dynein cytoplasmic 2 heavy chain
      K10415 DYNC1I, DNCI; dynein cytoplasmic 1 intermediate chain
      K10416 DYNC1LI, DNCLI; dynein cytoplasmic 1 light intermediate chain
      K10417 DYNC2LI; dynein cytoplasmic 2 light intermediate chain
      K10418 DYNLL; dynein light chain LC8-type
      K10419 DYNLRB, DNCL2; dynein light chain roadblock-type
      K10420 DYNLT1_3; dynein light chain Tctex-type 1/3
      K25419 DYNLT2, TCTE3; dynein light chain Tctex-type 2
      K25420 DYNLT4, TCTEX1D4; dynein light chain Tctex-type 4
      K25421 DYNLT5, TCTEX1D1; dynein light chain Tctex-type 5
      Dynein-related proteins
        K19750 DNAAF1, LRRC50, ODA7; dynein axonemal assembly factor 1
        K19751 DNAAF2, KTU, PF13; dynein axonemal assembly factor 2
        K19752 DNAAF3, PF22; dynein axonemal assembly factor 3
        K19758 DNAAF4, DYX1C1; dynein axonemal assembly factor 4
        K19759 DNAAF5; dynein axonemal assembly factor 5
        K24253 DNAAF6, PIH1D3; dynein axonemal assembly factor 6
        K24030 ZMYND10; zinc finger MYND domain-containing protein 10
        K25423 DNAAF8; dynein axonemal assembly factor 8
        K25424 DNAAF9; dynein axonemal assembly factor 9
        K24761 WDR92, DNAAF10; dynein axonemal assembly factor 10
        K19753 LRRC6, DNAAF11; dynein axonemal assembly factor 11
        K25425 LRRC56; leucine-rich repeat-containing protein 56
        K19870 SPAG1; sperm-associated antigen 1
        K25426 PIH1D1; PIH1 domain-containing protein 1
        K25427 PIH1D2; PIH1 domain-containing protein 2
        K19760 DAW1; dynein assembly factor with WDR repeat domains 1
        K19754 DRC1; dynein regulatry complex protein 1
    Dynactins
      K04648 DCTN1; dynactin 1
      K10424 DCTN2; dynactin 2
      K10425 DCTN3; dynactin 3
      K10426 DCTN4; dynactin 4
      K10427 DCTN5; dynactin 5
      K10428 DCTN6; dynactin 6
      K18599 JNM1; nuclear migration protein JNM1
      K18600 LDB18; potein LDB18
    Gamma-tubulin complex components
      K16569 TUBGCP2, GCP2; gamma-tubulin complex component 2
      K16570 TUBGCP3, GCP3; gamma-tubulin complex component 3
      K16571 TUBGCP4, GCP4; gamma-tubulin complex component 4
      K16572 TUBGCP5, GCP5; gamma-tubulin complex component 5
      K16573 TUBGCP6, GCP6; gamma-tubulin complex component 6
      K16574 MZT2A_B; mitotic-spindle organizing protein 2A/2B
      K16547 NEDD1; protein NEDD1
    XMAP215
      K16803 CKAP5; cytoskeleton-associated protein 5
      K24394 STU2; protein STU2
    Cytoplasmic linker proteins (CLIPs)
      K10421 CLIP1, RSN; CAP-Gly domain-containing linker protein 1
      K10422 CLIP2, CYLN2; CAP-Gly domain-containing linker protein 2
      K10423 CLIP3_4; CAP-Gly domain-containing linker protein 3/4
      CLIP-associating proteins
        K16578 CLASP1_2; CLIP-associating protein 1/2
        K16580 SLAIN1_2; SLAIN motif-containing protein 1/2
    Fused toes protein (FTS)
      K26419 AKTIP, FTS; AKT-interacting protein
    Hook proteins
      K16612 HOOK1; protein HOOK1
      K16611 HOOK2; protein HOOK2
      K16536 HOOK3; protein HOOK3
    FTS and Hook-interacting proteins (FHIP)
      K26420 FHIP1, FAM160A; FHF complex subunit HOOK interacting protein 1
      K26421 FHIP2, FAM160B; FHF complex subunit HOOK interacting protein 2
    EB / APC
      K10436 MAPRE; microtubule-associated protein, RP/EB family
      K02085 APC; adenomatosis polyposis coli protein
    Microtubule-associated proteins (MAPs)
      K10429 MAP1; microtubule-associated protein 1
      K10430 MAP2; microtubule-associated protein 2
      K10431 MAP4; microtubule-associated protein 4
      K10432 MAP6; microtubule-associated protein 6
      K10433 MAP7; microtubule-associated protein 7
      K10434 MAP9; microtubule-associated protein 9
      K28211 MAP10; microtubule-associated protein 10
      K24261 MAP11; microtubule-associated protein 11
      K10435 MAP1LC; microtubule-associated protein 1 light chain
      K04380 MAPT, TAU; microtubule-associated protein tau
      K19538 RP1; retinitis pigmentosa 1
      K16579 DCX; neuronal migration protein doublecortin
      K23029 EFHC1; EF-hand domain-containing protein 1
      K23919 NAV3; neuron navigator 3
      K25813 CCDC88B; coiled-coil domain-containing protein 88B
      K16732 PRC1, ASE1, MAP65; Ase1/PRC1/MAP65 family protein
      K28599 SYBU; syntabulin
      K28604 MTUS1; microtubule-associated tumor suppressor 1
      K28608 MTUS2; microtubule-associated tumor suppressor 2
      K28091 PCAP; plasma membrane-associated cation-binding protein
      K27854 MAP70; microtubule-associated protein 70
      K28092 RUK; protein RUNKEL
      K28093 TOR1; microtubule-associated protein TORTIFOLIA1 and related proteins
      K28094 MBP2C; microtubule binding protein 2C
      K28095 WVD2, WDL; protein WAVE-DAMPENED 2 and related proteins
      K28096 AIR9; microtubule-associated protein AIR9
      K28097 ICR, RIP; interactor of constitutive active ROPs
    Tubulin modification proteins
      Tubulin polyglutamylases
        K16599 TTLL1; tubulin polyglutamylase TTLL1 [EC:6.3.2.61]
        K16600 TTLL2; tubulin polyglutamylase TTLL2 [EC:6.3.2.-]
        K16601 TTLL4; tubulin polyglutamylase TTLL4 [EC:6.3.2.62]
        K16602 TTLL5; tubulin polyglutamylase TTLL5 [EC:6.3.2.61]
        K16582 TTLL6_13; tubulin polyglutamylase TTLL6/13 [EC:6.3.2.61]
        K16583 TTLL7; tubulin polyglutamylase TTLL7 [EC:6.3.2.62]
        K16603 TTLL9; tubulin polyglutamylase TTLL9 [EC:6.3.2.61]
        K16604 TTLL11; tubulin polyglutamylase TTLL11 [EC:6.3.2.-]
        K16610 TTLL15; tubulin polyglutamylase TTLL15 [EC:6.3.2.-]
      Tubulin polyglutamylase complex components
        K16581 TPGS1; tubulin polyglutamylase complex subunit 1
        K16605 TPGS2; tubulin polyglutamylase complex subunit 2
        K16599 TTLL1; tubulin polyglutamylase TTLL1 [EC:6.3.2.61]
        K16606 LRRC49; leucine-rich repeat-containing protein 49
        K16607 NICN1; nicolin-1
      Other tubulin modification proteins
        K16608 TTLL3_8; tubulin monoglycylase TTLL3/8 [EC:6.3.2.-]
        K23628 TTLL10; tubulin--tyrosine ligase like protein 10 [EC:6.3.2.-]
        K16609 TTLL12; tubulin--tyrosine ligase-like protein 12
        K06047 TTL; tubulin---tyrosine ligase [EC:6.3.2.25]
    Others
      K18628 TEKT1; tektin-1
      K18629 TEKT2; tektin-2
      K18630 TEKT3; tektin-3
      K18631 TEKT4; tektin-4
      K18632 TEKT5; tektin-5
      K17478 FKBP15, WAFL; FK506-binding protein 15
      K08798 MARK; MAP/microtubule affinity-regulating kinase [EC:2.7.11.1]
      K18633 MZT1, GIP1, GIP2; mitotic-spindle organizing protein 1
      K17579 PPP1R42, LRRC67; protein phosphatase 1 regulatory subunit 42
      K18634 SMRP1; spermatid-specific manchette-related protein 1
      K18635 SPR1; protein SPIRAL1 and related proteins
      K18636 TAN1; microtubule-binding protein TANGLED1
      K19755 RSPH1; radial spoke head protein 1
      K19756 RSPH4_6; radial spoke head protein 4/6
      K19757 RSPH9; radial spoke head protein 9
      K19827 MACF1; microtuble-actin crosslinking factor 1
      K06990 MEMO1; MEMO1 family protein
      K21387 AJAP1; adherens junction-associated protein 1
      K17292 TBCA; tubulin-specific chaperone A
      K17262 TBCB, CKAP1, ALF1; tubulin-specific chaperone B
      K21766 TBCC; tubulin-specific chaperone C
      K21767 TBCD; tubulin-specific chaperone D
      K21768 TBCE; tubulin-specific chaperone E
      K22449 TBCEL; tubulin-specific chaperone cofactor E-like protein
      K23845 KIFBP; KIF-binding protein
      K24203 MAP7D2; MAP7 domain-containing protein 2
      K24908 DIP2B; disco-interacting protein 2 homolog B
      K25762 NAT9; tubulin N-terminal N-acetyltransferase [EC:2.3.1.308]
      K26456 TANC; protein TANC
      K24345 KIC; calcium-binding protein KIC and related proteins
Septins
  Septins
    Group 1
      K16938 SEPT3_9_12; septin 3/9/12
      K16939 SEPT6_8_11; septin 6/8/11
      K16940 SEPT10; septin 10
      K16941 SEPT14; septin 14
    Group 2
      K13737 SEPT1; septin 1
      K16942 SEPT2; septin 2
      K16943 SEPT4; septin 4
      K04557 SEPT5, PNUTL1, CDCREL1; septin 5
      K16944 SEPT7, CDC3; septin 7
    Group 3
      K16945 CDC11; cell division control protein 11
      K16946 SHS1; seventh homolog of septin 1
      K16947 SPR28; sporulation-regulated protein 28
    Group 4
      K16948 CDC12; cell division control protein 12
      K12773 SPR3; sporulation-regulated protein 3
  Septin associated proteins
    K18637 AXL2; axial budding pattern protein 2
    K18638 BNI4; protein BNI4
    K02515 HSL1; serine/threonine-protein kinase HSL1, negative regulator of Swe1 kinase [EC:2.7.11.-]
    K18639 KCC4; serine/threonine-protein kinase KCC4 [EC:2.7.11.1]
    K06668 GIN4; serine/threonine-protein kinase GIN4 [EC:2.7.11.-]
    K04706 PIAS1; E3 SUMO-protein ligase PIAS1 [EC:2.3.2.-]
    K12160 SUMO, SMT3; small ubiquitin-related modifier

Prokaryotic cytoskeleton proteins
Actin homologs
  Actins
    K03569 mreB; rod shape-determining protein MreB and related proteins
    K18640 parM, stbA; plasmid segregation protein ParM
    K18641 K18641; crenactin
  Actin-binding proteins
    K13284 sipA, ipaA; invasin A
    K13286 sipC, ipaC, bipC; invasin C
Intermediate filaments homologs
  K18642 creS; crescentin
Microtubules homologs
  K03531 ftsZ; cell division protein FtsZ
  K03590 ftsA; cell division protein FtsA
  K22222 cetZ; tubulin-like protein CetZ
MinD / ParA class of bacterial cytoskeletal proteins
  K03610 minC; septum site-determining protein MinC
  K03609 minD; septum site-determining protein MinD
  K03608 minE; cell division topological specificity factor
  K03496 parA, soj; chromosome partitioning protein
  K03497 parB, spo0J; ParB family transcriptional regulator, chromosome partitioning protein
